Equation: 5-formimidoyltetrahydrofolate + glycine = N-formimidoylglycine + (6S)-5,6,7,8-tetrahydrofolate
Left side:
- 5-formimidoyltetrahydrofolate [5-formimidoyltetrahydrofolate(2−)]: CHEBI:57456; formula C20H22N8O6, charge -2; SMILES N=CN1c2c(nc(N)[nH]c2=O)NC[C@@H]1CNc1ccc(C(=O)N[C@@H](CCC(=O)[O-])C(=O)[O-])cc1
- glycine [glycine zwitterion]: CHEBI:57305; formula C2H5NO2, charge 0; SMILES [NH3+]CC(=O)[O-]
Right side:
- N-formimidoylglycine [N-formimidoylglycine zwitterion]: CHEBI:58479; formula C3H6N2O2, charge 0; SMILES [NH2+]=CNCC(=O)[O-]
- (6S)-5,6,7,8-tetrahydrofolate [(6S)-5,6,7,8-tetrahydrofolate(2−)]: CHEBI:57453; formula C19H21N7O6, charge -2; SMILES Nc1nc2c(c(=O)[nH]1)N[C@@H](CNc1ccc(C(=O)N[C@@H](CCC(=O)[O-])C(=O)[O-])cc1)CN2
Reaction SMILES (left to right): [H]C(=N)N1C2=C(N=C(N)NC2=O)NC[C@@H]1CNC1=CC=C(C(=O)N[C@@H](CCC(=O)[O-])C(=O)[O-])C=C1.[NH3+]CC(=O)[O-]>>[NH2+]=CNCC(=O)[O-].NC1=NC2=C(N[C@@H](CNC3=CC=C(C(=O)N[C@@H](CCC(=O)[O-])C(=O)[O-])C=C3)CN2)C(=O)N1
Status: approved, chemically balanced.

Enzyme classification: EC 2.1.2.4, glycine formimidoyltransferase
Gene Ontology function: GO:0030408 glycine formimidoyltransferase activity
Cross-references: MetaCyc GLYCINE-FORMIMINOTRANSFERASE-RXN; KEGG R02729
Comment: Published in: Rabinowitz, J.C. and Pricer, W.E. Formiminotetrahydrofolic acid and methenyltetrahydrofolic acid as intermediates in the formation of N10-formyltetrahydrofolic acid. J. Am. Chem. Soc. 78 (1956) 5702–5704. Rabinowitz, J.C. and Pricer, W.E. Formation, isolation and properties of 5-formiminotetrahydrofolic acid. Fed. Proc. 16 (1957) 236. Sagers, R.D., Beck, J.V., Gruber, W. and Gunsalus, I.C. A tetrahydrofolic acid linked formimino transfer enzyme. J. Am. Chem. Soc. 78 (1956) 694–695
Rhea entry RHEA:24288.
